role of mitochondria in apoptotic signaling
Signed pathway graph from BioCarta. Organism: Homo sapiens.

BCL-XL/BCL-2/APAF-1 activates or gives rise to (+) APAF1; BCL-XL/BCL-2/BIK
BID activates or gives rise to (+) BAX; BAK1
BCL-XL/BCL-2/BAK is a complex of BCL2, BCL2L1, BAK1
BCL-XL/BCL-2/BAK activates or gives rise to (+) CYCS; DIABLO; APAF1
BAX/BCL-2/BCL-XL is a complex of BCL2, BCL2L1, BAX
BAX/BCL-2/BCL-XL activates or gives rise to (+) APAF1; CYCS; DIABLO
DIABLO activates or gives rise to (+) IAP
BIK activates or gives rise to (+) APAF1; BCL-XL/BCL-2/BIK
APAF-1/Caspase 9 is a complex of CASP9, APAF1
PDCD8 activates or gives rise to (+) PDCD8
PDCD8 promotes (+) apoptosis (process)
Porin/VDAC promotes (+) apoptosis (process)

Genes (11): AIFM1, APAF1, BAK1, BAX, BCL2, BCL2L1, BID, BIK, CASP9, CYCS, DIABLO